Reaction: 2 a reduced ferredoxin [iron-sulfur] cluster + 2 H(+) + O-(S-hexadecanoylpantetheine-4'-phosphoryl)-L-serine residue + O2 = 2 an oxidized ferredoxin [iron-sulfur] cluster + O-(S-6Z-hexadecenoylpantetheine-4'-phosphoryl)-L-serine residue + 2 H2O
Mass and charge balanced.
Compounds:
- a reduced ferredoxin [iron-sulfur] cluster (MNXM169; metacycM:Reduced-ferredoxins), Fe2S2*8, charge 1, SMILES [*][*][Fe+2]1([*][*])[S-2][Fe+3]([*][*])([*][*])[S-2]1
- H(+) (MNXM1; mnx:PROTON), H, charge 1, SMILES [H+]
- O-(S-hexadecanoylpantetheine-4'-phosphoryl)-L-serine residue (MNXM728537; chebi:78483), C30H55N3O9PS*2, charge -1, SMILES [*]N[C@@H](COP(=O)([O-])OCC(C)(C)[C@@H](O)C(=O)NCCC(=O)NCCSC(=O)CCCCCCCCCCCCCCC)C([*])=O
- O2 (MNXM735438; chebi:15379), O2, charge 0, SMILES O=O
- an oxidized ferredoxin [iron-sulfur] cluster (MNXM178; metacycM:Oxidized-ferredoxins), Fe2S2*8, charge 2, SMILES [*][*][Fe+3]1([*][*])[S-2][Fe+3]([*][*])([*][*])[S-2]1
- O-(S-6Z-hexadecenoylpantetheine-4'-phosphoryl)-L-serine residue (MNXM729003; chebi:86110), C30H53N3O9PS*2, charge -1, SMILES [*]N[C@@H](COP(=O)([O-])OCC(C)(C)[C@@H](O)C(=O)NCCC(=O)NCCSC(=O)CCCC/C=C\CCCCCCCCC)C([*])=O
- H2O (WATER; mnx:WATER), H2O, charge 0, SMILES [H]O[H]

The same reaction in each source database:
- MetaCyc: a palmitoyl-[acp] + dioxygen + 2 a reduced ferredoxin [iron-sulfur] cluster + 2 H+ => a sapienoyl-[acp] + 2 H2O + 2 an oxidized ferredoxin [iron-sulfur] cluster

Names: acyl-[acyl-carrier-protein] 6-desaturase
EC numbers: 1.14.19.26 (acyl-[acyl-carrier-protein] 6-desaturase)
Source identifiers: MetaCyc RXN-8388
MetaNetX MNXR150998
